Protein neddylation in Pongo abelii (Sumatran orangutan) (Pongo pygmaeus abelii)

Class: Protein modification

Member: NEDD8-activating enzyme E1 catalytic subunit, gene UBA3, UniProt Q5R4A0, EC 6.2.1.64
  ATP + [NEDD8 protein] + [E1 NEDD8-activating enzyme]-L-cysteine = AMP + diphosphate + [E1 NEDD8-activating enzyme]-S-[NEDD8 protein]-yl-L-cysteine.
  Regulation: Binding of TP53BP2 to the regulatory subunit NAE1 decreases activity.
